Causal activity model. Organism: Danio rerio.

1. activity of pex1 [PMID 39845513]
   is causally upstream of or within GABAergic neuron differentiation [PMID 39845513]

Gene products: pex1

Model: GABAergic neuron differentiation enabled by pex1 Drer